Text mining of the figure suggests these Homo sapiens genes: C1R, C4A, C2, C3, C5, C6, FH
Text mining of the figure suggests these Mus musculus genes: C4a, C2, C3, C6, fh, ba

Caption: The complement system and its role in pathogen clearance. Schematic overview of the activation of the classical, the lectin and the alternative signaling pathway, leading to the formation of the membrane attack complex (MAC). Interference of the different pathogens with the complement system pathways is indicated by red inhibition arrows. This figure was created using Servier Medical Art templates, which are licensed under a Creative Commons Attribution 3.0 Unported License; https://smart.servier.com (accessed on 11 February 2021).
Paper: Altered Signal Transduction in the Immune Response to Influenza Virus and S. pneumoniae or S. aureus Co-Infections. Janine J. Wilden, et al. Int J Mol Sci. 2021 Jun;22(11):5486. PMC8196994, F1
Pathway figure: Altered Signal Transduction in the Immune Response to Influenza Virus and S. pneumoniae or S. aureus Co-Infections
